MNXR99722: Galactoside 2-alpha-L-fucosyltransferase 1

Reaction: GDP (MNXM1103285) + Type IH glycolipid (MNXM163601) = GDP-L-fucose (MNXM1364175) + Lc4Cer (MNXM728041)
Not balanced or not checked.

The same reaction in each source database:
- BiGG FUT12g_cho (Galactoside 2-alpha-L-fucosyltransferase 1): GDP C10H12N5O11P2 + H+ + Type IH glycolipid = GDP-L-fucose + Lc4Cer
